Serpinb1a (MGI:MGI:1913472)
GO-CAM causal activity model. Organism: Mus musculus.

Annotated activities:
- Serpinb1a acts causally upstream of or within regulation of protein catabolic process [physical interaction: PMID 12189154]